MAL33 (SGD:S000000501)
Organism: Saccharomyces cerevisiae S288C
Type: Gene Ontology causal activity model

Annotated activities:
- MAL33 has zinc ion binding [PMID 30358795]